XMP biosynthesis via salvage pathway in Salmonella heidelberg (strain SL476)

Class: Purine metabolism

Sub-pathway: XMP from xanthine
Step 1 of 1: Xanthine-guanine phosphoribosyltransferase, gene gpt (SeHA_C0358), UniProt B4T7Q0, EC 2.4.2.-, 2.4.2.22
  guanine + 5-phospho-alpha-D-ribose 1-diphosphate => GMP + diphosphate [RHEA:25424]
  xanthine + 5-phospho-alpha-D-ribose 1-diphosphate => XMP + diphosphate [RHEA:10800]
  hypoxanthine + 5-phospho-alpha-D-ribose 1-diphosphate => IMP + diphosphate [RHEA:17973]
  Cofactors: Mg(2+)
  Location: Cell inner membrane; Peripheral membrane protein
  Evidence for the pathway: by sequence model
